RGS12 (Homo sapiens): relations recorded in Comparative Toxicogenomics Database
Gene-to-gene relations here were derived automatically, often by joining two papers through a shared chemical. They need not mean that one gene acts on the other.

RGS12 is affected by 2-methylcholine [PMID 21179406]; 4,4'-sulfonyldiphenol [PMID 31601247]; 5-aza-2'-deoxycytidine [PMID 19194470]; CGP 52608 [PMID 28238834]; Copper [PMID 20971185]; FR900359 [PMID 37730182]; N(alpha)-methyl-L-tryptophan [PMID 31054353]; Zinc deficiency [PMID 18356318]; acrolein [PMID 32699268, 32845096]; aflatoxin B1 [PMID 30157460]; all-trans-retinoic acid [PMID 33167477]; alpha-pinene [PMID 32699268]; aristolochic acid A [PMID 33212167]; benzo[a]pyrene [PMID 20064835, 22610609, 23735875, 27901495, 30157460]; benzo[e]pyrene [PMID 30157460]; bisphenol A [PMID 31601247]; caffeine [PMID 35688186]; copper(II) sulfate [PMID 19549813]; crocidolite asbestos [PMID 25351596]; fulvestrant [PMID 31601247]; methapyrilene [PMID 30157460]; methylparaben [PMID 31745603]; ozone [PMID 32699268, 32845096]; paracetamol [PMID 22230336]; silicon dioxide [PMID 25351596].
RGS12 is affected by valproic acid [PMID 23527032, 28001369]; volatile organic compound [PMID 32699268].
RGS12 is in a complex with RORA.